Pathway figure: Antifungal drug classes by sector of use and mode of action
Paper: The dual role of azoles: lifesaving antifungals and drivers of resistance – a One Health perspective. Behrad Roohi, et al. Nat Commun. 2026;17(NA). PMC13280150, F6

Caption: This figure categorizes antifungal compounds by their application: those used exclusively in agriculture (green), those shared between agricultural and medical settings (red), and those restricted to clinical use (blue). Each class is labeled with its primary molecular target and mode of action for clarity. Two leading antifungal candidates in clinical development, olorofim and fosmanogepix (APX001), exemplify growing concerns about dual-use applications. Olorofim, developed by F2G Ltd., inhibits dihydroorotate dehydrogenase (DHODH), a key enzyme in fungal pyrimidine biosynthesis. By disrupting fungal DNA and RNA synthesis, olorofim is particularly effective against molds like Aspergillus, thermally dimorphic fungi, and rare pathogens, such as Scedosporium, Fusarium, and Neocosmospora. Its agricultural counterpart, ipflufenoquin, developed by Nippon Soda Co., Ltd., targets the same enzymatic pathway for crop protection. However, it is not effective against Candida species278–281. Fosmanogepix, a prodrug of manogepix under development by Pfizer, inhibits Gwt1, an enzyme essential for glycosylphosphatidylinositol (GPI) anchor biosynthesis. By disrupting fungal cell wall structure, fosmanogepix is effective against pathogens like Candida, Aspergillus, Fusarium and Neocosmospora. In agriculture, aminopyrifen, developed by Agro-Kanesho Co., Ltd., shares a similar target profile and is used for fungal disease control in plants. These overlaps in antifungal mechanisms highlight the potential for resistance evolution across sectors281–284. Additional context is provided in refs. 10,92,217,275,285–288. Created in BioRender. ROOHI, B. (2026) https://BioRender.com/4yxfg4i
